Curated chemical-gene interactions, Comparative Toxicogenomics Database
Organism: Danio rerio

Interactions in context:
- the compound inhibits the reaction [Particulate Matter analog results in decreased expression of AXIN2 mRNA] (PMID 27216425)
- the compound inhibits the reaction [Particulate Matter analog results in decreased expression of CTNNB1 protein] (PMID 27216425)
- the compound inhibits the reaction [Particulate Matter analog results in increased activity of CYP1A1 protein] (PMID 27216425)
- the compound inhibits the reaction [Particulate Matter analog results in increased expression of CYP1A1 mRNA] (PMID 27216425)
- [Particulate Matter analog co-treated with the compound] results in increased expression of CYP1A1 mRNA (PMID 27216425)
- [the compound results in increased susceptibility to Tobacco Smoke Pollution] which results in increased expression of KDRL mRNA (PMID 29221954)
- the compound inhibits the reaction [Particulate Matter analog results in decreased expression of NKX2.5 mRNA] (PMID 27216425)
- the compound inhibits the reaction [Particulate Matter analog results in decreased expression of RSPO2 mRNA] (PMID 27216425)
- the compound inhibits the reaction [Particulate Matter analog results in decreased expression of SOX9B mRNA] (PMID 27216425)
- the compound inhibits the reaction [Tobacco Smoke Pollution results in decreased expression of SOX9B mRNA] (PMID 29221954)
- [the compound results in increased susceptibility to Tobacco Smoke Pollution] which results in increased expression of TEK mRNA (PMID 29221954)
- the compound promotes the reaction [Tobacco Smoke Pollution results in increased expression of VEGFAA mRNA] (PMID 29221954)

Compound: Chir 99021 (MeSH C473711)
